RB1-TFAP2A complex

Organism: Homo sapiens

Subunits:
Retinoblastoma-associated protein (RB1, UniProt P06400). Key regulator of entry into cell division that acts as a tumor suppressor. Promotes G0-G1 transition when phosphorylated by CDK3/cyclin-C. Acts as a transcription repressor of E2F1 target genes. The underphosphorylated, active form of RB1 interacts with E2F1 and represses its transcription activity, leading to cell cycle arrest. Directly involved in heterochromatin formation by maintaining overall chromatin structure and, in particular, that of constitutive heterochromatin by stabilizing histone methylation. Recruits and targets histone methyltransferases SUV39H1, KMT5B and KMT5C, leading to epigenetic transcriptional repression. Controls histone H4 'Lys-20' trimethylation. Inhibits the intrinsic kinase activity of TAF1. Mediates transcriptional repression by SMARCA4/BRG1 by recruiting a histone deacetylase (HDAC) complex to the c-FOS promoter. In resting neurons, transcription of the c-FOS promoter is inhibited by BRG1-dependent recruitment of a phospho-RB1-HDAC1 repressor complex. Upon calcium influx, RB1 is dephosphorylated by calcineurin, which leads to release of the repressor complex (By similarity). In case of viral infections, interactions with SV40 large T antigen, HPV E7 protein or adenovirus E1A protein induce the disassembly of RB1-E2F1 complex thereby disrupting RB1's activity.
Transcription factor AP-2-alpha (TFAP2A, UniProt P05549). Sequence-specific DNA-binding protein that interacts with inducible viral and cellular enhancer elements to regulate transcription of selected genes. AP-2 factors bind to the consensus sequence 5'-GCCNNNGGC-3' and activate genes involved in a large spectrum of important biological functions including proper eye, face, body wall, limb and neural tube development. They also suppress a number of genes including MCAM/MUC18, C/EBP alpha and MYC. AP-2-alpha is the only AP-2 protein required for early morphogenesis of the lens vesicle. Together with the CITED2 coactivator, stimulates the PITX2 P1 promoter transcription activation. Associates with chromatin to the PITX2 P1 promoter region.